Category: cGMP
Organism: Homo sapiens
Source: UniProt keyword, keyword

Members (24):
- CNGA1, CNGA2, CNGA3, CNGA4, CNGB1, CNGB3, PDE10A, PDE11A, PDE1A, PDE1B, PDE1C, PDE2A, PDE3A, PDE3B, PDE5A, PDE6A, PDE6B, PDE6C, PDE6D, PDE6G, PDE6H, PDE9A, PRKG1, PRKG2